Organism: Saccharomyces cerevisiae S288C
Source: Saccharomyces Genome Database (part 4 of 4)

- ERR3 (YMR323W), phosphopyruvate hydratase ERR3: chromatin immunoprecipitation-chip, cellular response to heat
- ASI3 (YNL008C), putative ubiquitin-protein ligase ASI3: chromatin immunoprecipitation-chip, cellular response to heat
- YNL011C, uncharacterized protein: chromatin immunoprecipitation-chip, cellular response to heat
- SPO1 (YNL012W), putative carboxylic ester hydrolase: chromatin immunoprecipitation-chip, cellular response to heat
- YNL019C, uncharacterized protein: chromatin immunoprecipitation-chip, cellular response to heat
- EFM6 (YNL024C), putative protein-lysine N-methyltransferase: chromatin immunoprecipitation-chip, cellular response to heat
- KSH1 (YNL024C-A), Ksh1p: chromatin immunoprecipitation-chip, cellular response to heat
- KTR5 (YNL029C), putative mannosyltransferase: chromatin immunoprecipitation-chip, cellular response to heat
- HHF2 (YNL030W), histone H4: chromatin immunoprecipitation-chip, cellular response to heat
- SIW14 (YNL032W), putative tyrosine protein phosphatase SIW14: chromatin immunoprecipitation-chip, cellular response to heat
- YNL033W, uncharacterized protein: chromatin immunoprecipitation-chip, cellular response to heat
- COG6 (YNL041C), Golgi transport complex subunit COG6: chromatin immunoprecipitation-chip, cellular response to heat
- VAC7 (YNL054W), Vac7p: chromatin immunoprecipitation-chip, cellular response to heat
- ARP5 (YNL059C), actin-related protein ARP5: chromatin immunoprecipitation-chip, cellular response to heat
- MTQ1 (YNL063W), S-adenosylmethionine-dependent methyltransferase: chromatin immunoprecipitation-chip, cellular response to heat
- YDJ1 (YNL064C), type I HSP40 co-chaperone YDJ1: chromatin immunoprecipitation-chip, cellular response to heat
- SUN4 (YNL066W), putative glucosidase SUN4: chromatin immunoprecipitation-chip
- RPL16B (YNL069C), 60S ribosomal protein uL13 RPL16B: chromatin immunoprecipitation-chip, cellular response to heat
- TOM7 (YNL070W), Tom7p: chromatin immunoprecipitation-chip
- SAL1 (YNL083W), Ca(2+)-binding ATP:ADP antiporter SAL1: chromatin immunoprecipitation-chip, cellular response to heat
- NST1 (YNL091W), Nst1p: chromatin immunoprecipitation-chip, cellular response to heat
- RPS7B (YNL096C), 40S ribosomal protein eS7 RPS7B: chromatin immunoprecipitation-chip, cellular response to heat
- PHO23 (YNL097C), Pho23p: chromatin immunoprecipitation-chip, cellular response to heat
- INP52 (YNL106C), phosphatidylinositol-3-/phosphoinositide 5-phosphatase INP52: chromatin immunoprecipitation-chip, cellular response to heat
- YAF9 (YNL107W), YEATS domain-containing protein YAF9: chromatin immunoprecipitation-chip, cellular response to heat
- NOP15 (YNL110C), rRNA-binding ribosome biosynthesis protein NOP15: chromatin immunoprecipitation-chip, cellular response to heat
- YNL115C, uncharacterized protein: chromatin immunoprecipitation-chip, cellular response to heat
- DCP2 (YNL118C), decapping enzyme complex catalytic subunit: chromatin immunoprecipitation-chip, cellular response to heat
- SPC98 (YNL126W), Spc98p: chromatin immunoprecipitation-chip, cellular response to heat
- TOM22 (YNL131W), Tom22p: chromatin immunoprecipitation-chip, cellular response to heat
- EAF7 (YNL136W), Eaf7p: chromatin immunoprecipitation-chip, cellular response to heat
- YNL165W, uncharacterized protein: chromatin immunoprecipitation-chip, cellular response to heat
- SKO1 (YNL167C), Sko1p: chromatin immunoprecipitation-chip, cellular response to heat
- RPS3 (YNL178W), 40S ribosomal protein uS3 RPS3: chromatin immunoprecipitation-chip
- RHO5 (YNL180C), Rho family GTPase RHO5: chromatin immunoprecipitation-chip
- PBR1 (YNL181W), putative oxidoreductase: chromatin immunoprecipitation-chip, cellular response to heat
- NPR1 (YNL183C), serine/threonine protein kinase NPR1: chromatin immunoprecipitation-chip, cellular response to heat
- WHI3 (YNL197C), mRNA-binding protein WHI3: chromatin immunoprecipitation-chip, cellular response to heat
- PEX17 (YNL214W), Pex17p: chromatin immunoprecipitation-chip, cellular response to heat
- PPN2 (YNL217W), putative serine/threonine-protein phosphatase: chromatin immunoprecipitation-chip, cellular response to heat
- BNI4 (YNL233W), Bni4p: chromatin immunoprecipitation-chip, cellular response to heat
- YNL234W, uncharacterized protein: chromatin immunoprecipitation-chip, cellular response to heat
- RTC4 (YNL254C), Rtc4p: chromatin immunoprecipitation-chip, cellular response to heat
- SIP3 (YNL257C), Sip3p: chromatin immunoprecipitation-chip, cellular response to heat
- ATX1 (YNL259C), copper metallochaperone ATX1: chromatin immunoprecipitation-chip, cellular response to heat
- LYP1 (YNL268W), lysine permease: chromatin immunoprecipitation-chip, cellular response to heat
- BNI1 (YNL271C), formin BNI1: chromatin immunoprecipitation-chip, cellular response to heat
- ERG24 (YNL280C), delta(14)-sterol reductase: chromatin immunoprecipitation-chip, cellular response to heat
- CAF40 (YNL288W), CCR4-NOT core subunit CAF40: chromatin immunoprecipitation-chip, cellular response to heat; chromatin immunoprecipitation-chip
- MSB3 (YNL293W), Rab GTPase-activating protein MSB3: chromatin immunoprecipitation-chip, cellular response to heat
- MRX6 (YNL295W), Mrx6p: chromatin immunoprecipitation-chip, cellular response to heat
- MON2 (YNL297C), Mon2p: chromatin immunoprecipitation-chip, cellular response to heat
- RPL18B (YNL301C), 60S ribosomal protein eL18 RPL18B: chromatin immunoprecipitation-chip, cellular response to heat
- RPS19B (YNL302C), 40S ribosomal protein eS19 RPS19B: chromatin immunoprecipitation-chip, cellular response to heat
- YPT11 (YNL304W), Rab family GTPase YPT11: chromatin immunoprecipitation-chip, cellular response to heat
- BXI1 (YNL305C), Bxi1p: chromatin immunoprecipitation-chip, cellular response to heat
- MRPS18 (YNL306W), mitochondrial 37S ribosomal protein uS11m MRPS18: chromatin immunoprecipitation-chip, cellular response to heat
- MCK1 (YNL307C), serine/threonine/tyrosine protein kinase MCK1: chromatin immunoprecipitation-chip, cellular response to heat
- ATP11 (YNL315C), Atp11p: chromatin immunoprecipitation-chip, cellular response to heat
- HXT14 (YNL318C), Hxt14p: chromatin immunoprecipitation-chip, cellular response to heat
- KRE1 (YNL322C), Kre1p: chromatin immunoprecipitation-chip, cellular response to heat
- LEM3 (YNL323W), Lem3p: chromatin immunoprecipitation-chip, cellular response to heat
- RPD3 (YNL330C), histone deacetylase RPD3: chromatin immunoprecipitation-chip, cellular response to heat
- AAD14 (YNL331C), putative aryl-alcohol dehydrogenase: chromatin immunoprecipitation-chip, cellular response to heat
- DDI3 (YNL335W), cyanamide hydratase: chromatin immunoprecipitation-chip, cellular response to heat
- ATO2 (YNR002C), putative ammonium permease ATO2: chromatin immunoprecipitation-chip, cellular response to heat
- VPS27 (YNR006W), ESCRT-0 subunit protein VPS27: chromatin immunoprecipitation-chip, cellular response to heat
- PRP2 (YNR011C), DEAH-box RNA-dependent ATPase PRP2: chromatin immunoprecipitation-chip, cellular response to heat
- CPR8 (YNR028W), peptidylprolyl isomerase family protein CPR8: chromatin immunoprecipitation-chip, cellular response to heat
- SSK2 (YNR031C), mitogen-activated protein kinase kinase kinase SSK2: chromatin immunoprecipitation-chip, cellular response to heat
- PPG1 (YNR032W), putative serine/threonine-protein kinase PPG1: chromatin immunoprecipitation-chip, cellular response to heat
- ABZ1 (YNR033W), 4-amino-4-deoxychorismate synthase: chromatin immunoprecipitation-chip, cellular response to heat
- ZRG17 (YNR039C), Zn(2+) transporter ZRG17: chromatin immunoprecipitation-chip, cellular response to heat
- MRX15 (YNR040W), Mrx15p: chromatin immunoprecipitation-chip, cellular response to heat
- PET494 (YNR045W), Pet494p: chromatin immunoprecipitation-chip, cellular response to heat
- TRM112 (YNR046W), RNA methylation protein TRM112: chromatin immunoprecipitation-chip, cellular response to heat
- LYS9 (YNR050C), saccharopine dehydrogenase (NADP+, L-glutamate-forming): chromatin immunoprecipitation-chip, cellular response to heat
- POP2 (YNR052C), CCR4-NOT core DEDD family RNase subunit POP2: chromatin immunoprecipitation-chip, cellular response to heat
- NOG2 (YNR053C), putative GTPase NOG2: chromatin immunoprecipitation-chip, cellular response to heat
- ESF2 (YNR054C), RNA-binding ATPase activator ESF2: chromatin immunoprecipitation-chip, cellular response to heat
- PDR18 (YNR070W), ATP-binding cassette multidrug transporter PDR18: chromatin immunoprecipitation-chip, cellular response to heat
- RPB11 (YOL005C), DNA-directed RNA polymerase II core subunit RPB11: chromatin immunoprecipitation-chip, cellular response to heat
- PLB3 (YOL011W), lysophospholipase: chromatin immunoprecipitation-chip, cellular response to heat
- IRC10 (YOL015W), Irc10p: chromatin immunoprecipitation-chip, cellular response to heat
- TLG2 (YOL018C), t-SNARE syntaxin TLG2: chromatin immunoprecipitation-chip, cellular response to heat
- DIS3 (YOL021C), exosome catalytic subunit DIS3: chromatin immunoprecipitation-chip, cellular response to heat
- YOL024W, uncharacterized protein: chromatin immunoprecipitation-chip, cellular response to heat
- MIM1 (YOL026C), Mim1p: chromatin immunoprecipitation-chip, cellular response to heat
- OPI10 (YOL032W), Opi10p: chromatin immunoprecipitation-chip, cellular response to heat
- YOL038C-A, uncharacterized protein: chromatin immunoprecipitation-chip, cellular response to heat
- NOP12 (YOL041C), rRNA-processing protein NOP12: chromatin immunoprecipitation-chip, cellular response to heat
- NGL1 (YOL042W), RNA exonuclease: chromatin immunoprecipitation-chip, cellular response to heat
- NTG2 (YOL043C), bifunctional N-glycosylase/AP lyase NTG2: chromatin immunoprecipitation-chip, cellular response to heat
- PSK2 (YOL045W), serine/threonine protein kinase PSK2: chromatin immunoprecipitation-chip, cellular response to heat
- GAL11 (YOL051W), Gal11p: chromatin immunoprecipitation-chip, cellular response to heat
- SPE2 (YOL052C), adenosylmethionine decarboxylase SPE2: chromatin immunoprecipitation-chip, cellular response to heat
- THI20 (YOL055C), trifunctional hydroxymethylpyrimidine kinase/phosphomethylpyrimidine kinase/thiaminase: chromatin immunoprecipitation-chip, cellular response to heat
- YOL057W, dipeptidyl-peptidase III: chromatin immunoprecipitation-chip, cellular response to heat
- ARG1 (YOL058W), argininosuccinate synthase: chromatin immunoprecipitation-chip, cellular response to heat
- HST1 (YOL068C), histone deacetylase HST1: chromatin immunoprecipitation-chip, cellular response to heat
- NBA1 (YOL070C), Nba1p: chromatin immunoprecipitation-chip, cellular response to heat
- DSC2 (YOL073C), Dsc2p: chromatin immunoprecipitation-chip, cellular response to heat
- BRX1 (YOL077C), ribosome biogenesis protein BRX1: chromatin immunoprecipitation-chip, cellular response to heat
- YPQ1 (YOL092W), cationic amino acid transporter: chromatin immunoprecipitation-chip, cellular response to heat
- TRM10 (YOL093W), tRNA (guanine(9)-N(1))-methyltransferase: chromatin immunoprecipitation-chip, cellular response to heat
- NDJ1 (YOL104C), Ndj1p: chromatin immunoprecipitation-chip, cellular response to heat
- MSN1 (YOL116W), Msn1p: chromatin immunoprecipitation-chip, cellular response to heat
- RPS19A (YOL121C), 40S ribosomal protein eS19 RPS19A: chromatin immunoprecipitation-chip, cellular response to heat
- TRM13 (YOL125W), tRNA:m4X modification enzyme: chromatin immunoprecipitation-chip, cellular response to heat
- RPL25 (YOL127W), 60S ribosomal protein uL23 RPL25: chromatin immunoprecipitation-chip, cellular response to heat
- ALR1 (YOL130W), Mg(2+) transporter ALR1: chromatin immunoprecipitation-chip, cellular response to heat
- HRT1 (YOL133W), SCF ubiquitin ligase complex subunit HRT1: chromatin immunoprecipitation-chip, cellular response to heat
- MED7 (YOL135C), mediator complex subunit MED7: chromatin immunoprecipitation-chip, cellular response to heat
- BSC6 (YOL137W), Bsc6p: chromatin immunoprecipitation-chip, cellular response to heat
- PPM2 (YOL141W), tRNA methyltransferase PPM2: chromatin immunoprecipitation-chip, cellular response to heat
- SPT20 (YOL148C), Spt20p: chromatin immunoprecipitation-chip, cellular response to heat
- HPF1 (YOL155C), mannoprotein: chromatin immunoprecipitation-chip, cellular response to heat
- YOL155W-A, uncharacterized protein: chromatin immunoprecipitation-chip, cellular response to heat
- PAU20 (YOL161C), seripauperin PAU20: chromatin immunoprecipitation-chip, cellular response to heat
- SLG1 (YOR008C), Slg1p: chromatin immunoprecipitation-chip, cellular response to heat
- YOR008C-A, uncharacterized protein: chromatin immunoprecipitation-chip, cellular response to heat
- ERP4 (YOR016C), Erp4p: chromatin immunoprecipitation-chip, cellular response to heat
- CIN5 (YOR028C), Cin5p: chromatin immunoprecipitation-chip, cellular response to heat
- YOR032W-A, uncharacterized protein: chromatin immunoprecipitation-chip, cellular response to heat
- CYC2 (YOR037W), oxidoreductase: chromatin immunoprecipitation-chip, cellular response to heat
- HIR2 (YOR038C), Hir2p: chromatin immunoprecipitation-chip, cellular response to heat
- STD1 (YOR047C), Std1p: chromatin immunoprecipitation-chip, cellular response to heat
- RSB1 (YOR049C), phospholipid-translocating ATPase RSB1: chromatin immunoprecipitation-chip, cellular response to heat; chromatin immunoprecipitation-chip
- LPL1 (YOR059C), putative hydrolase: chromatin immunoprecipitation-chip, cellular response to heat
- UFE1 (YOR075W), Ufe1p: chromatin immunoprecipitation-chip, cellular response to heat
- BUD21 (YOR078W), Bud21p: chromatin immunoprecipitation-chip, cellular response to heat
- DIA2 (YOR080W), DNA-binding SCF ubiquitin ligase subunit DIA2: chromatin immunoprecipitation-chip, cellular response to heat
- OST3 (YOR085W), dolichyl-diphosphooligosaccharide--protein glycotransferase OST3: chromatin immunoprecipitation-chip, cellular response to heat
- VPS21 (YOR089C), Rab family GTPase VPS21: chromatin immunoprecipitation-chip, cellular response to heat
- CMR2 (YOR093C), Cmr2p: chromatin immunoprecipitation-chip, cellular response to heat
- RKI1 (YOR095C), ribose-5-phosphate isomerase RKI1: chromatin immunoprecipitation-chip, cellular response to heat
- RPS7A (YOR096W), 40S ribosomal protein eS7 RPS7A: chromatin immunoprecipitation-chip, cellular response to heat
- NUP1 (YOR098C), FG-nucleoporin NUP1: chromatin immunoprecipitation-chip, cellular response to heat
- KTR1 (YOR099W), alpha-1,2-mannosyltransferase KTR1: chromatin immunoprecipitation-chip, cellular response to heat
- UBP2 (YOR124C), ubiquitin-specific protease UBP2: chromatin immunoprecipitation-chip, cellular response to heat
- IAH1 (YOR126C), isoamyl acetate-hydrolyzing esterase: chromatin immunoprecipitation-chip, cellular response to heat
- ADE2 (YOR128C), phosphoribosylaminoimidazole carboxylase ADE2: chromatin immunoprecipitation-chip, cellular response to heat
- ORT1 (YOR130C), Ort1p: chromatin immunoprecipitation-chip, cellular response to heat
- ARP8 (YOR141C), Arp8p: microarray RNA expression level
- PDR5 (YOR153W), ATP-binding cassette multidrug transporter PDR5: chromatin immunoprecipitation-chip, cellular response to heat
- SWT1 (YOR166C), mRNA-processing endoribonuclease: chromatin immunoprecipitation-chip, cellular response to heat
- HEM15 (YOR176W), ferrochelatase HEM15: chromatin immunoprecipitation-chip, cellular response to heat
- GAC1 (YOR178C), protein phosphatase regulator GAC1: chromatin immunoprecipitation-chip
- DCI1 (YOR180C), putative dodecenoyl-CoA isomerase DCI1: chromatin immunoprecipitation-chip, cellular response to heat
- FYV12 (YOR183W), Fyv12p: chromatin immunoprecipitation-chip, cellular response to heat
- BFR1 (YOR198C), Bfr1p: chromatin immunoprecipitation-chip, cellular response to heat
- RET1 (YOR207C), DNA-directed RNA polymerase III core subunit RET1: chromatin immunoprecipitation-chip, cellular response to heat
- SPR2 (YOR214C), Spr2p: chromatin immunoprecipitation-chip, cellular response to heat
- DSC3 (YOR223W), Dsc3p: chromatin immunoprecipitation-chip, cellular response to heat
- MCP1 (YOR228C), Mcp1p: chromatin immunoprecipitation-chip, cellular response to heat
- MKK1 (YOR231W), mitogen-activated protein kinase kinase MKK1: chromatin immunoprecipitation-chip, cellular response to heat
- MGE1 (YOR232W), mitochondrial nucleotide exchange factor MGE1: chromatin immunoprecipitation-chip, cellular response to heat
- RPL33B (YOR234C), 60S ribosomal protein eL33 RPL33B: chromatin immunoprecipitation-chip, cellular response to heat
- HES1 (YOR237W), oxysterol-binding protein related protein HES1: chromatin immunoprecipitation-chip, cellular response to heat
- CLP1 (YOR250C), cleavage polyadenylation factor subunit CLP1: chromatin immunoprecipitation-chip, cellular response to heat
- TUM1 (YOR251C), thiosulfate sulfurtransferase: chromatin immunoprecipitation-chip, cellular response to heat
- TMA16 (YOR252W), Tma16p: chromatin immunoprecipitation-chip, cellular response to heat
- SEC63 (YOR254C), protein-transporting protein SEC63: chromatin immunoprecipitation-chip, cellular response to heat
- TRE2 (YOR256C), putative zinc metalloprotease: chromatin immunoprecipitation-chip, cellular response to heat
- RPN8 (YOR261C), proteasome regulatory particle lid subunit RPN8: chromatin immunoprecipitation-chip, cellular response to heat
- DSE3 (YOR264W), Dse3p: chromatin immunoprecipitation-chip, cellular response to heat
- RBL2 (YOR265W), Rbl2p: chromatin immunoprecipitation-chip, cellular response to heat
- FSF1 (YOR271C), Fsf1p: chromatin immunoprecipitation-chip, cellular response to heat
- RIM20 (YOR275C), Rim20p: chromatin immunoprecipitation-chip, cellular response to heat
- CAF20 (YOR276W), Caf20p: chromatin immunoprecipitation-chip, cellular response to heat
- FSH3 (YOR280C), putative serine hydrolase: chromatin immunoprecipitation-chip, cellular response to heat
- RRP36 (YOR287C), rRNA-processing protein RRP36: chromatin immunoprecipitation-chip, cellular response to heat
- RPS10A (YOR293W), 40S ribosomal protein eS10 RPS10A: chromatin immunoprecipitation-chip, cellular response to heat
- TIM18 (YOR297C), Tim18p: chromatin immunoprecipitation-chip, cellular response to heat
- RAX1 (YOR301W), Rax1p: chromatin immunoprecipitation-chip, cellular response to heat
- YOR302W, uncharacterized protein: chromatin immunoprecipitation-chip, cellular response to heat
- BIL1 (YOR304C-A), Bil1p: chromatin immunoprecipitation-chip, cellular response to heat
- SLY41 (YOR307C), Sly41p: chromatin immunoprecipitation-chip, cellular response to heat
- HSH49 (YOR319W), U2 snRNP complex subunit HSH49: chromatin immunoprecipitation-chip, cellular response to heat
- MYO2 (YOR326W), myosin 2: chromatin immunoprecipitation-chip, cellular response to heat
- VMA4 (YOR332W), H(+)-transporting V1 sector ATPase subunit E: chromatin immunoprecipitation-chip, cellular response to heat
- YOR338W, uncharacterized protein: chromatin immunoprecipitation-chip, cellular response to heat
- RPA43 (YOR340C), DNA-directed RNA polymerase I subunit RPA43: chromatin immunoprecipitation-chip, cellular response to heat
- MNE1 (YOR350C), Mne1p: chromatin immunoprecipitation-chip, cellular response to heat
- SNX3 (YOR357C), Snx3p: chromatin immunoprecipitation-chip, cellular response to heat
- PRT1 (YOR361C), translation initiation factor eIF3 core subunit b: chromatin immunoprecipitation-chip, cellular response to heat
- PRE10 (YOR362C), proteasome core particle subunit alpha 7: chromatin immunoprecipitation-chip, cellular response to heat
- YOR365C, putative flavin adenine dinucleotide transporter: chromatin immunoprecipitation-chip, cellular response to heat
- SCP1 (YOR367W), Scp1p: chromatin immunoprecipitation-chip, cellular response to heat
- RPS12 (YOR369C), 40S ribosomal protein eS12 RPS12: chromatin immunoprecipitation-chip, cellular response to heat
- NDD1 (YOR372C), Ndd1p: chromatin immunoprecipitation-chip, cellular response to heat
- FIT2 (YOR382W), Fit2p: microarray RNA expression level
- FIT3 (YOR383C), Fit3p: microarray RNA expression level
- FRE5 (YOR384W), putative ferric-chelate reductase: chromatin immunoprecipitation-chip, cellular response to heat
- ERR1 (YOR393W), phosphopyruvate hydratase ERR1: chromatin immunoprecipitation-chip, cellular response to heat
- PAU21 (YOR394W), seripauperin PAU21: chromatin immunoprecipitation-chip, cellular response to heat
- RET3 (YPL010W), coatomer subunit zeta: chromatin immunoprecipitation-chip, cellular response to heat
- MRPS16 (YPL013C), mitochondrial 37S ribosomal protein bS16m MRPS16: chromatin immunoprecipitation-chip, cellular response to heat
- HST2 (YPL015C), histone deacetylase HST2: chromatin immunoprecipitation-chip, cellular response to heat
- IRC15 (YPL017C), Irc15p: chromatin immunoprecipitation-chip, cellular response to heat
- MET31 (YPL038W), Met31p: chromatin immunoprecipitation-chip, cellular response to heat
- YPL038W-A, uncharacterized protein: chromatin immunoprecipitation-chip, cellular response to heat
- ISM1 (YPL040C), isoleucine--tRNA ligase ISM1: chromatin immunoprecipitation-chip, cellular response to heat
- SGF11 (YPL047W), SAGA histone acetyltransferase complex subunit SGF11: chromatin immunoprecipitation-chip, cellular response to heat
- OAZ1 (YPL052W), Oaz1p: chromatin immunoprecipitation-chip, cellular response to heat
- KTR6 (YPL053C), putative mannosyltransferase: chromatin immunoprecipitation-chip, cellular response to heat
- LCL1 (YPL056C), Lcl1p: chromatin immunoprecipitation-chip, cellular response to heat
- GRX5 (YPL059W), monothiol glutaredoxin GRX5: chromatin immunoprecipitation-chip, cellular response to heat
- UBP16 (YPL072W), putative ubiquitin-specific protease UBP16: chromatin immunoprecipitation-chip, cellular response to heat
- SEC16 (YPL085W), COPII coat assembly protein SEC16: chromatin immunoprecipitation-chip, cellular response to heat
- MGR2 (YPL098C), Mgr2p: chromatin immunoprecipitation-chip, cellular response to heat
- INA17 (YPL099C), Ina17p: chromatin immunoprecipitation-chip, cellular response to heat
- ELP4 (YPL101W), Elongator subunit ELP4: chromatin immunoprecipitation-chip, cellular response to heat
- YPL113C, glyoxylate reductase: chromatin immunoprecipitation-chip, cellular response to heat
- YPL119C-A, uncharacterized protein: chromatin immunoprecipitation-chip, cellular response to heat
- NAN1 (YPL126W), Nan1p: chromatin immunoprecipitation-chip, cellular response to heat
- HHO1 (YPL127C), histone H1: chromatin immunoprecipitation-chip, cellular response to heat
- GIP3 (YPL137C), protein phosphatase regulator GIP3: chromatin immunoprecipitation-chip, cellular response to heat
- UME1 (YPL139C), Ume1p: chromatin immunoprecipitation-chip, cellular response to heat
- FRK1 (YPL141C), protein kinase FRK1: chromatin immunoprecipitation-chip, cellular response to heat
- PPT2 (YPL148C), holo-: chromatin immunoprecipitation-chip, cellular response to heat
- YPL150W, non-specific serine/threonine protein kinase: chromatin immunoprecipitation-chip, cellular response to heat
- KIP2 (YPL155C), Kip2p: chromatin immunoprecipitation-chip, cellular response to heat
- SVS1 (YPL163C), Svs1p: chromatin immunoprecipitation-chip, cellular response to heat
- REV3 (YPL167C), DNA-directed DNA polymerase: chromatin immunoprecipitation-chip, cellular response to heat
- SPT14 (YPL175W), phosphatidylinositol N-acetylglucosaminyltransferase SPT14: chromatin immunoprecipitation-chip, cellular response to heat
- RPL7B (YPL198W), 60S ribosomal protein uL30 RPL7B: chromatin immunoprecipitation-chip, cellular response to heat
- YPL199C, Smr domain-containing protein: chromatin immunoprecipitation-chip, cellular response to heat
- TPK2 (YPL203W), cAMP-dependent protein kinase catalytic subunit TPK2: chromatin immunoprecipitation-chip, cellular response to heat
- TYW1 (YPL207W), putative tRNA 4-demethylwyosine synthase: chromatin immunoprecipitation-chip, cellular response to heat
- RKM1 (YPL208W), protein-lysine N-methyltransferase: chromatin immunoprecipitation-chip, cellular response to heat
- IPL1 (YPL209C), aurora kinase: chromatin immunoprecipitation-chip, cellular response to heat
- NIP7 (YPL211W), ribosome biosynthesis protein NIP7: chromatin immunoprecipitation-chip, cellular response to heat
- YPL216W, uncharacterized protein: chromatin immunoprecipitation-chip, cellular response to heat
- FMP40 (YPL222W), Fmp40p: chromatin immunoprecipitation-chip, cellular response to heat
- ENV7 (YPL236C), putative serine/threonine protein kinase ENV7: chromatin immunoprecipitation-chip, cellular response to heat
- HSP82 (YPL240C), Hsp90 family chaperone HSP82: chromatin immunoprecipitation-chip, cellular response to heat
- CIN2 (YPL241C), GTPase-activating protein CIN2: chromatin immunoprecipitation-chip, cellular response to heat
- IQG1 (YPL242C), Iqg1p: chromatin immunoprecipitation-chip, cellular response to heat
- YPL245W, nuclease-helicase domain-containing protein: chromatin immunoprecipitation-chip, cellular response to heat
- RBD2 (YPL246C), putative rhomboid protease RBD2: chromatin immunoprecipitation-chip, cellular response to heat
- ATG41 (YPL250C), Atg41p: chromatin immunoprecipitation-chip, cellular response to heat
- BBP1 (YPL255W), Bbp1p: chromatin immunoprecipitation-chip, cellular response to heat
- CUB1 (YPL260W), Cub1p: chromatin immunoprecipitation-chip, cellular response to heat
- FUM1 (YPL262W), fumarase FUM1: chromatin immunoprecipitation-chip, cellular response to heat
- YPL264C, uncharacterized protein: chromatin immunoprecipitation-chip, cellular response to heat
- PLC1 (YPL268W), phosphatidylinositol phospholipase C: chromatin immunoprecipitation-chip, cellular response to heat
- ATP15 (YPL271W), F1F0 ATP synthase subunit epsilon: chromatin immunoprecipitation-chip, cellular response to heat
- YPL278C, uncharacterized protein: chromatin immunoprecipitation-chip, cellular response to heat
- ERR2 (YPL281C), phosphopyruvate hydratase ERR2: chromatin immunoprecipitation-chip, cellular response to heat
- PAU22 (YPL282C), seripauperin PAU22: chromatin immunoprecipitation-chip, cellular response to heat
- RPA135 (YPR010C), DNA-directed RNA polymerase I core subunit RPA135: chromatin immunoprecipitation-chip, cellular response to heat
- CMR3 (YPR013C), Cmr3p: chromatin immunoprecipitation-chip
- YPR015C, uncharacterized protein: chromatin immunoprecipitation-chip, cellular response to heat
- TIF6 (YPR016C), translation initiation factor 6: chromatin immunoprecipitation-chip, cellular response to heat
- RLF2 (YPR018W), Rlf2p: chromatin immunoprecipitation-chip, cellular response to heat
- AGC1 (YPR021C), citrin: chromatin immunoprecipitation-chip, cellular response to heat
- SDD4 (YPR022C), Sdd4p: chromatin immunoprecipitation-chip, cellular response to heat
- ATH1 (YPR026W), alpha,alpha-trehalase ATH1: chromatin immunoprecipitation-chip, cellular response to heat
- YOP1 (YPR028W), Yop1p: chromatin immunoprecipitation-chip, cellular response to heat
- APL4 (YPR029C), AP-1 complex subunit gamma: chromatin immunoprecipitation-chip, cellular response to heat
- ARP7 (YPR034W), Arp7p: chromatin immunoprecipitation-chip, cellular response to heat
- VMA13 (YPR036W), H(+)-transporting V1 sector ATPase subunit H: chromatin immunoprecipitation-chip, cellular response to heat
- TIP41 (YPR040W), Tip41p: chromatin immunoprecipitation-chip, cellular response to heat
- TIF5 (YPR041W), translation initiation factor eIF5: chromatin immunoprecipitation-chip, cellular response to heat
- RPL43A (YPR043W), 60S ribosomal protein eL43 RPL43A: chromatin immunoprecipitation-chip, cellular response to heat
- YMC1 (YPR058W), organic acid transporter: chromatin immunoprecipitation-chip, cellular response to heat
- YPR063C, uncharacterized protein: chromatin immunoprecipitation-chip, cellular response to heat; chromatin immunoprecipitation-chip
- ROX1 (YPR065W), Rox1p: chromatin immunoprecipitation-chip
- YPR071W, uncharacterized protein: chromatin immunoprecipitation-chip, cellular response to heat
- DIB1 (YPR082C), U4/U6-U5 snRNP complex subunit DIB1: chromatin immunoprecipitation-chip, cellular response to heat
- MDM36 (YPR083W), Mdm36p: chromatin immunoprecipitation-chip, cellular response to heat
- YPR089W, uncharacterized protein: chromatin immunoprecipitation-chip, cellular response to heat
- FHL1 (YPR104C), Fhl1p: chromatin immunoprecipitation-chip, cellular response to heat
- DBF20 (YPR111W), serine/threonine-protein kinase DBF20: chromatin immunoprecipitation-chip, cellular response to heat
- PIS1 (YPR113W), CDP-diacylglycerol--inositol 3-phosphatidyltransferase: chromatin immunoprecipitation-chip, cellular response to heat
- ALE2 (YPR114W), Ale2p: chromatin immunoprecipitation-chip, cellular response to heat
- YPR127W, pyridoxine 4-dehydrogenase: chromatin immunoprecipitation-chip
- SCD6 (YPR129W), Scd6p: chromatin immunoprecipitation-chip, cellular response to heat
- KAR3 (YPR141C), Kar3p: chromatin immunoprecipitation-chip, cellular response to heat
- NOC4 (YPR144C), ribosome biosynthesis protein NOC4: chromatin immunoprecipitation-chip, cellular response to heat
- YPR148C, uncharacterized protein: chromatin immunoprecipitation-chip
- NCE102 (YPR149W), Nce102p: chromatin immunoprecipitation-chip
- PIN3 (YPR154W), Pin3p: chromatin immunoprecipitation-chip, cellular response to heat
- MET16 (YPR167C), phosphoadenylyl-sulfate reductase (thioredoxin): chromatin immunoprecipitation-chip, cellular response to heat
- CSA1 (YPR174C), Csa1p: chromatin immunoprecipitation-chip, cellular response to heat
- BET2 (YPR176C), Rab geranylgeranyltransferase BET2: chromatin immunoprecipitation-chip, cellular response to heat
- RPC82 (YPR190C), DNA-directed RNA polymerase III subunit C82: chromatin immunoprecipitation-chip, cellular response to heat
- YPR196W, putative maltose-responsive transcription factor: chromatin immunoprecipitation-chip, cellular response to heat
- SGE1 (YPR198W), Sge1p: chromatin immunoprecipitation-chip, cellular response to heat

Regulator: YAP6
Regulator gene: YDR259C, Yap6p
